cyp27b1 (ZFIN:ZDB-GENE-111005-2)
GO-CAM causal activity model. Organism: Danio rerio.

Annotated activities:
- cyp27b1 has calcidiol 1-monooxygenase activity [PMID 25290078]
- cyp27b1 acts causally upstream of or within hematopoietic stem cell proliferation [PMID 27705794]